# NFE2L3 (NFE2 like bZIP transcription factor 3)

Organism: Homo sapiens
Source: CollecTRI2
Regulator class: DNA-binding transcription factor
Content: signed links from curated resources and from text mining of abstracts (ExTRI2); counts in brackets are statements of an increase or a decrease

Activated targets (35):
- PMEL (premelanosome protein): ExTRI2; PMID 36640303
- CCND1 (cyclin D1): ExTRI2 (3 up, 0 down); PMID 31191746
- TAGLN (transgelin): Pavlidis2021; PMID 20093628
- BCL2 (BCL2 apoptosis regulator): ExTRI2; PMID 34795760
- RAB5A (RAB5A, member RAS oncogene family): ExTRI2; PMID 34884489
- RRAGC (Ras related GTP binding C): ExTRI2; PMID 36818298
- MYOCD (myocardin): ExTRI2; PMID 20093628
- PRB1 (proline rich protein BstNI subfamily 1): ExTRI2 (2 up, 0 down); PMID 31191746
- TYRP1 (tyrosinase related protein 1): ExTRI2; PMID 36640303
- SLC2A1 (solute carrier family 2 member 1): ExTRI2; PMID 31288376
- VIM (vimentin): ExTRI2; PMID 33123284
- SREBF2 (sterol regulatory element binding transcription factor 2): ExTRI2; PMID 34884489
- HMGCR (3-hydroxy-3-methylglutaryl-CoA reductase): ExTRI2; PMID 34884489
- SNAI1 (snail family transcriptional repressor 1): ExTRI2; PMID 35022660
- CLN3 (CLN3 lysosomal/endosomal transmembrane protein, battenin): ExTRI2; PMID 36640303
- MAPK14 (mitogen-activated protein kinase 14): ExTRI2; PMID 30949407
- SNAI2 (snail family transcriptional repressor 2): ExTRI2; PMID 35022660
- PCNA (proliferating cell nuclear antigen): ExTRI2; PMID 33123284
- UHMK1 (U2AF homology motif kinase 1): ExTRI2; PMID 28970512
- CDH2 (cadherin 2): ExTRI2; PMID 33123284
- MMP2 (matrix metallopeptidase 2): ExTRI2; PMID 33123284
- MTOR (mechanistic target of rapamycin kinase): ExTRI2; PMID 37720674
- TBXAS1 (thromboxane A synthase 1): NTNU Curated; PMID 14565864
- GGPS1 (geranylgeranyl diphosphate synthase 1): ExTRI2 (2 up, 0 down); PMID 34667945, 34884489
- ACTA2 (actin alpha 2, smooth muscle): Pavlidis2021 (2 up, 0 down); PMID 20093628
- RELA (RELA proto-oncogene, NF-kB subunit): ExTRI2; PMID 34795760
- PLA2G7 (phospholipase A2 group VII): ExTRI2, SIGNOR, NTNU Curated (2 up, 0 down); PMID 22247257
- ISG15 (ISG15 ubiquitin like modifier): ExTRI2; PMID 37350063
- EGFR (epidermal growth factor receptor): ExTRI2; PMID 30949407
- OCA2 (OCA2 melanosomal transmembrane protein): ExTRI2; PMID 36640303
- HBB (hemoglobin subunit beta): NTNU Curated; PMID 10037736
- CDK2 (cyclin dependent kinase 2): ExTRI2; PMID 33123284
- POMP (proteasome maturation protein): ExTRI2 (3 up, 0 down); PMID 32123008, 32962187, 31742837
- MITF (melanocyte inducing transcription factor): ExTRI2; PMID 36640303
- SLC38A9 (solute carrier family 38 member 9): ExTRI2; PMID 36818298

Repressed targets (16):
- FOXP3 (forkhead box P3): ExTRI2; PMID 35091681
- CDH1 (cadherin 1): ExTRI2 (0 up, 2 down); PMID 35022660, 33123284
- RB1 (RB transcriptional corepressor 1): ExTRI2 (1 up, 1 down); PMID 32123008, 31191746
- DUX4 (double homeobox 4): ExTRI2; PMID 31693889
- NQO1 (NAD(P)H quinone dehydrogenase 1): ExTRI2, GOA, SIGNOR, NTNU Curated (1 up, 16 down); PMID 15385560, 26306035
- ID3 (inhibitor of DNA binding 3): ExTRI2; PMID 31114245
- TJP1 (tight junction protein 1): ExTRI2; PMID 35022660
- LAG3 (lymphocyte activating 3): ExTRI2; PMID 35091681
- CTLA4 (cytotoxic T-lymphocyte associated protein 4): ExTRI2; PMID 35091681
- HSPA5 (heat shock protein family A (Hsp70) member 5): ExTRI2 (0 up, 3 down); PMID 37807968
- HAVCR2 (hepatitis A virus cellular receptor 2): ExTRI2; PMID 35091681
- RAB27A (RAB27A, member RAS oncogene family): ExTRI2; PMID 35091681
- PRDX6 (peroxiredoxin 6): ExTRI2, NTNU Curated (0 up, 2 down); PMID 18973804
- AKT1 (AKT serine/threonine kinase 1): ExTRI2 (1 up, 1 down); PMID 30949407, 37720674, 31114245
- IL33 (interleukin 33): ExTRI2; PMID 35091681
- TP53 (tumor protein p53): ExTRI2; PMID 32123008

Targets with no sign in the literature, given a positive sign by the database's default rules (8):
- VEGFA (vascular endothelial growth factor A): ExTRI2; PMID 30196752
- DDIT3 (DNA damage inducible transcript 3): ExTRI2; PMID 30949407
- GABARAPL2 (GABA type A receptor associated protein like 2): ExTRI2; PMID 36640303
- CDK1 (cyclin dependent kinase 1): ExTRI2; PMID 31693889
- ATF2 (activating transcription factor 2): ExTRI2; PMID 30949407
- IL6 (interleukin 6): ExTRI2; PMID 36108571
- ULK2 (unc-51 like autophagy activating kinase 2): ExTRI2; PMID 36640303
- PIK3CA (phosphatidylinositol-4,5-bisphosphate 3-kinase catalytic subunit alpha): ExTRI2; PMID 37720674
